L-isoleucine biosynthesis in Uncultured archaeon GZfos26G2

Class: Amino-acid biosynthesis

Sub-pathway: L-isoleucine from 2-oxobutanoate
Step 2 of 4: Ketol-acid reductoisomerase (NAD(+)), gene ilvC, UniProt Q64BR7, EC 1.1.1.382
  (2R)-2,3-dihydroxy-3-methylbutanoate + NAD(+) = (2S)-2-acetolactate + NADH + H(+) [RHEA:30627]
  Cofactors: Mg(2+)
  Function: Involved in the biosynthesis of branched-chain amino acids (BCAA). Catalyzes an alkyl-migration followed by a ketol-acid reduction of (S)-2-acetolactate (S2AL) to yield (R)-2,3-dihydroxy-isovalerate. In the isomerase reaction, S2AL is rearranged via a Mg-dependent methyl migration to produce 3-hydroxy-3-methyl-2-ketobutyrate (HMKB). In the reductase reaction, this 2-ketoacid undergoes a metal-dependent reduction by NADH to yield (R)-2,3-dihydroxy-isovalerate.
  Evidence for the pathway: by sequence model
